EPS1 (SGD:S000001267)
Organism: Saccharomyces cerevisiae S288C
Type: Gene Ontology causal activity model

Annotated activities:
- EPS1 acts in protein retention in ER lumen [mutant phenotype: PMID 10545109]
- EPS1 acts in ERAD pathway [mutant phenotype: PMID 12881414]
- EPS1 has obsolete unfolded protein binding [direct assay: PMID 16002399]
- EPS1 has protein binding; input EUG1 [physical interaction: PMID 16002399]
- EPS1 has protein binding; input MPD1 [physical interaction: PMID 16002399]
- EPS1 has protein binding; input CNE1 [physical interaction: PMID 16002399]
- EPS1 has protein binding; input PDI1 [physical interaction: PMID 16002399]
- EPS1 has protein disulfide isomerase activity [mutant phenotype: PMID 11157982]
- EPS1 has protein-disulfide reductase (glutathione) activity [direct assay: PMID 16002399]
Other statements:
- EPS1 (located in endoplasmic reticulum membrane) [direct assay: PMID 10545109]